Viridiplantae: enzymatic reactions outside pathways, EC 2.7 (part 2 of 2)

Source: PlantCyc

Reactions (part 2 of 2):
- a D-hexose + ATP => D-hexose 6-phosphate + ADP + H+ (EC 2.7.1.1; HEXOKINASE-RXN)
   enzyme: hexokinase [Arabidopsis thaliana], encoded by HXK1 (AT4G29130); evidence: PMID 10402427, 9014361, 16376570. Note: The Arabidopsis thaliana gene HXK1 was selected for its ability to complement the phenotype of the hxk1 hxk2 yeast double mutant, which completely lacks hexokinase (HXK) activity. The gene allowed the recombinant yeast strains to grown on media supplemented with fructose. In spite of their ability to confer fructose utilization to the recombinant yeast, the enzyme encoded by this gene is unlikely to be a fructokinase as it is able to phosphorylate glucose (data not shown ). However, a later study showed that the enzyme was indeed able to catalyze the phosphorylation of both glucose and fructose, although the enzyme shows a definite preference for the former.
   enzyme: ATP:D-hexose 6-phosphotransferase [Nicotiana tabacum], encoded by Hxk2; evidence: PMID 15670855. Note: A cDNA was isolated from a cDNA library of Nicotiana tabacum leaves. The protein was shown to be targeted to the stroma of tobacco chloroplasts in in vitro assays. The protein is processed from a precursor size of 55 kDa to a mature size of 52 kDa. The gene, placed under control of the constitutive 35S CaMV promoter, was transformed into tobacco plants where it was shown to lead to up to sixfold increase in hexokinase activity. The enzyme activity was tested for its substrate specificity. The enzyme was shown to be able to catalyze the phosphorylation of glucose, fructose and mannose.
   enzyme: hexokinase [Arabidopsis thaliana], encoded by HXK2 (AT2G19860); evidence: PMID 9014361, 10402427. Note: The Arabidopsis thaliana gene HXK2 was selected for its ability to complement the phenotype of the hxk1 hxk2 yeast double mutant, which completely lacks hexokinase (HXK) activity. The gene allowed the recombinant yeast strains to grown on media supplemented with fructose. In spite of their ability to confer fructose utilization to the recombinant yeast, the enzyme encoded by this gene is unlikely to be a fructokinase as it is able to phosphorylate glucose (data not shown in ). A later study showed that its paralog hexokinase//glucokinase//fructokinase was indeed able to catalyze the phosphorylation of both glucose and fructose, although the enzyme shows a definite preference for the former. This, however, has not been demonstrated for the enzyme encoded by HXK2.
- inosine + ATP => H+ + IMP + ADP (EC 2.7.1.73; INOSINEKIN-RXN)
   enzyme: inosine kinase [Helianthus tuberosus], gene not recorded; inhibited by GTP, GMP, GDP, guanosine. Note: Inosine and guanosine kinase activities were detected in purified mitochondria of artichoke. The two activities reside in one enzyme. The inosine kinase activity is inhibited by guanosine, and vise versa. The enzyme has a greater affinity with guanosine than with inosine. Both enzyme activities are dependent on K+, and a divalent cation. Among the tested divalent cations, their effects are as: Ca2+ > Mn2+ > Mg2+ > Co2+.
- a nucleoside pyrophosphate + ATP => a nucleoside triphosphate + ADP (EC 2.7.4.6; NUCLEOSIDE-DIP-KIN-RXN)
   enzyme: ribonucleoside-diphosphate kinase [Arabidopsis thaliana], encoded by AT4G09320; evidence: PMID 15465053. Note: Nucleoside diphosphate kinase (NDPK) is a ubiquitous housekeeping enzyme that catalyzes the transfer of a γ-phosphoryl group from a nucleoside triphosphate (NTP) to a nucleoside diphosphate (NDP) via a transient phosphorylation of a conserved histidine residue. While all of the eukaryotic NDPKs are homohexamers, some of the prokaryotic enzymes are homotetramers. In plants, NDPKs are involved in responses to heat stress, UV-B light signaling, growth, reactive oxygen species signaling, and phytochrome signaling. Arabidopsis thaliana expresses four NDPKs, which have been named NDPK1, NDPK2, NDPK3 and NDPK4. The main difference among the different isoforms involves their regulation. For example. NDPK2 is activated by phytochromes, while NDPK1 is not. The NDPK1, NDPK2 and NDPK3 proteins were purified and crystalized, and the crystal structures were reported.
   enzyme: nucleoside-diphosphate kinase [Arabidopsis thaliana], encoded by AT5G63310; evidence: PMID 15465053, 15561724, 12506203, 15927941. Note: The cDNA encoding nucleoside diphosphate kinase 2 (AtNDK-2) was identified from Arabidopsis thaliana and recombinant expressed in E. coli. The molecular function of catalyzing the exchange transfer of a γ-phosphoryl group from a nucleoside triphosphate to a nucleoside diphosphate was confirmed with purified recombinant protein and the structure and mode of action demonstrated in the crystallized protein. AtNDK-2 has been shown to be involved in the phytochrome mediated growth and developmental processes by interacting with the C-terminal domain of phytochrome A (PhyA). In addition AtNDK-2 takes part in cellular redox regulation by interacting with activated mitogen-activated protein kinases (MAPKs) conferring tolerance to environmental stresses such as reactive oxygen species (ROS) accumulation. Furthermore, AtNDK-2 has been reported to be involved in auxin-regulated processes, particularly through the mediation of polar auxin transport.
- H+ + α-D-mannose 1-phosphate + GDP => GDP-α-D-mannose + phosphate (EC 2.7.7.22; MANNPGUANYLTRANGDP-RXN)
   enzyme: mannose-1-phosphate guanylyltransferase (GDP) [Arabidopsis thaliana], encoded by VTC2 (AT4G26850); evidence: PMID 17877701. Note: Two genes, VTC2 and VTC5, in the Arabidopsis genome encode the GDP-L-galactose phosphorylase enzyme for ascorbate biosynthesis. VTC5 is generally expressed at a 100- to 1000-fold lower level than VTC2. VTC5 knockout mutants retain 80% of the wild-type ascorbate level suggesting VTC2 is the major isozyme. Double mutants of VTC2 VTC5 show growth arrest upon germination indicating that both enzymes are necessary for ascorbate biosynthesis.
- CDP-1-18:1(9Z)-2-18:1(9Z)-glycerol + sn-glycerol 3-phosphate <=> CMP + phosphatidylglycerophosphate (dioctadec-9-enoyl(Z)) + H+ (EC 2.7.8.5; RXNQT-4394)
   enzyme: CDP-1-oleoyl-2-oleoyl-glycerol glycerol-3-phosphate 3-phosphatidyltransferase [Arabidopsis thaliana], encoded by AT2G39290; located in chloroplast, mitochondrion; evidence: PMID 12609031, 11741606, 12068104, 12514242. Note: The enzyme activity of pgs1 encoded phosphatidylglycerolphosphate synthase in Arabidopsis was demonstrated by expression and assay in E.coli. Two additional isoforms of phosphatidylglycerolphosphate synthase exist in Arabidopsis based on a sequence blast (At3g55030 and At4g04870). These two isoforms may be responsible for the biosynthesis of phosphatidylglycerol in mitochondria and the endoplasmic reticulum. In plant cells, phosphatidylglycerolphosphate synthase (PGPS) is located in mitochondria, plastids, and ER. Two PGPS have been characterized from Arabidopsis, PGPS1 and PGPS2. PGPS1 is dual-targeted to mitochondria and plastids, whereas PGPS2 is mainly found in the microsome fraction. Nonetheless, the two isozymes have similar properties. Both have a pH optimum of 8.5, a requirement for divalent cation, and very similar Kms for substrates in the micromolar range. Triton X-100 stimulates enzyme activity for both isozymes. The two isozymes are more active with CDP-dipalmitoylglycerol than with CDP-dioleoylglycerol. A study of the PGPS1 gene mutant, pgp1, indicates that the chloroplast- and mitocondion-targeted PGPS1 is indispensable for providing phosphatidylglycerol for chloroplasts, but is redundant for mitochondria. The authors concluded that phosphatidylglycerol, a precursor of cardiolipin, could be imported from ER to mitochondria.
   enzyme: 1-18:1(9Z)-2-18:1(9Z)-phosphatidylglycerolphosphate synthase [Arabidopsis thaliana], encoded by pgps2 (AT3G55030); evidence: PMID 12609031, 11741606. Note: In plant cells, phosphatidylglycerolphosphate synthase (PGPS) is located in mitochondria, plastids, and ER. Two PGPS have been characterized from Arabidopsis, PGPS1 and PGPS2. PGPS1 is dual-targeted to mitochondria and plastids, whereas PGPS2 is mainly found in the microsome fraction. Nonetheless, the two isozymes have similar properties. Both have a pH optimum of 8.5, a requirement for divalent cation, and very similar Kms for substrates in the micromolar range. Triton X-100 stimulates enzyme activity for both isozymes. The two isozymes are more active with CDP-dipalmitoylglycerol than with CDP-dioleoylglycerol.
- geraniol + ATP => geranyl monophosphate + ADP + H+ (EC 2.7.1.216; RXN-12307)
   enzyme: geraniol kinase [Arabidopsis thaliana], encoded by AT5G58560; evidence: PMID 21395888, 17425716. Note: FOLK is a farnesol kinase that can also act on geraniol and geranylgeraniol. This enzyme might play a role in protecting Arabidopsis cells from a toxic build-up of several intermediates produced during the removal and recycling of farnesylated compounds from farnesylated proteins. Experiments performed using membranes from Arabidopsis demonstrate that the enzyme responsible for producing (2E,6E)-farnesyl phosphate (FP) can accept ATP, CTP, GTP, or UTP. FOLK appears to be the sole enzyme responsible for this activity in Arabidopsis thaliana because folk mutants that do not express the gene have no measurable farnesol kinase activity. Expression of this enzyme in yeast also led to the production of FP, however, the nucleotide preference of the enzyme could not be determined in that experimental system. There was no indication that FOLK phosphorylated FP to produce (2E,6E)-farnesyl phosphate in yeast. These results, in combination with the work done using Arabidopsis membrane fractions, indicate that a separate CTP-dependent enzyme likely acts as the FP kinase in Arabidopsis thaliana. Interestingly, the phenotype of folk mutants reveals that they may play a role in abscisic acid signaling and carpel formation in Arabidopsis thaliana.
- 2 phosphatidylglycerol => a cardiolipin + glycerol (EC 2.7.8.41; CARDIOLIPSYN-RXN)
   enzyme: cardiolipin synthase [Arabidopsis thaliana], encoded by AT4G04870
- H+ + molybdopterin + ATP => adenylyl-molybdopterin + pyrophosphate (EC 2.7.7.75; RXN-8344)
   enzyme: molybdopterin adenylyltransferase [Chlamydomonas reinhardtii], encoded by Cre06.g282150; evidence: PMID 17932292, 17416894. Note: molybdopterin biosynthesis protein. Homolog to E-domain of molybdopterin biosynthesis CNX1 protein (Involved in molybdenum cofactor biosynthesis. May play a role in molybdenum transfer to molybdopterin); homologous to Arabidopsis thaliana Cnx1G MapMan: 18.1 Co-factor and vitamine metabolism.molybdenum cofactor
   enzyme: molybdopterin adenylyltransferase [Arabidopsis thaliana], encoded by cnx1 (AT5G20990); evidence: PMID 8528286, 16669776, 11148290, 16367968, 9990024, 1587808. Note: The insertion of molybdenum (Mo) into molybdopterin (MPT) generating the dioxyo form of molybdenum cofactor (moco) is catalyzed in plants by the two-domain protein Cnx1 [PMID 8528286]. The C-terminus of the enzyme (Cnx1G) first binds molybdopterin and forms the adenylated intermediate (MPT-AMP). Molybdopterin-AMP serves as matrix for the insertion of Mo catalyzed by the N-terminus of the enzyme (Cnx1E). This multifunctional enzyme in plants is homologues to the mammalian gephyrin [PMID 9990024] and two monofunctional proteins in E. coli (MoeA, MogA) catalyzing the same step(s) in moco biosynthesis in those organisms.
   enzyme: molybdopterin adenylyltransferase [Chlamydomonas reinhardtii], encoded by CNX1B (CHLREDRAFT_113296); evidence: PMID 17932292, 17416894. Note: molybdopterin biosynthesis enzyme; related to C terminal region of Molybdopterin biosynthesis CNX1 protein (Molybdenum cofactor biosynthesis enzyme CNX1); Homologous to Arabidopsis thaliana Cnx1E MapMan: 18.1.1 Co-factor and vitamine metabolism.molybdenum cofactor.gephyrin
- a maltodextrin + ATP + H2O => a 6-phosphogluco-maltodextrin + AMP + phosphate (EC 2.7.9.4; RXN-12201)
   enzyme: glucan, water dikinase [Arabidopsis thaliana], encoded by GWD (AT1G10760); evidence: PMID 19325165, 18419779, 11487701. Note: GWD (glucan, water dikinase) is a monomeric protein found in the plastid that plays a crucial role in starch degradation. By phosphorylating the hydroxyl group on the C6 carbon of glucosyl residues in starch, GWD appears to cause structural changes in starch that put it in a transition state where the phosphoglucan chains become less ordered, though they are still insoluble. These glucans can then served as good substrates for the downstream enzyme PWD that promotes solubilization of the starch [PMID 15618411, 18419779, 19325165]. In in vitro experiments, GWD shows a preference for the model substrate crystalline maltodextrin, and has a specific activty of 56.3 +/- 4 nmol phosphate incorporated mg^-1 protein min^-1 with it. Crystalline maltodextrin adopts a B-type allomorph, also found in the starch of Arabidopsis leaves, potato leaves, and potato tubers, and starch in these tissues can be acted on by GWD, but the level of activity is significantly reduced. The next highest level of activity, measured for Arabidopsis leaves that lack functional GWD, is only 11.2 +/- 1.4 nmol phosphate incorporated mg^-1 protein min^-1. Within glucan chains, this enzymes seems to prefer phosphorylating the hydroxyl group on the C6 carbon of glucose [PMID 11487701, 16914145]. Analysis of the products formed by incubation of GWD with crystalline maltodextrin indicate it can form mono-, di-, and triphosphate glucan chains with degrees of polymerization ranging from 10-37 residues. GWD activity in vivo is expected to be high during the night when transitory starch reserves created during photosynthesis in the leaf are broken down to form usable sugars, such as sucrose. Consistent with this model, there is evidence that GWD mRNA levels peak at the end of the light period, however, there is no evidence that the GWD protein levels change throughout the day. The biological activity of this enzyme in vivo is supported by the phenotype of the sex1 GWD mutants that have reduced levels of glucose-6-phosphate in their starch. The elevated level of overall starch in these mutants highlights the importance of GWD for starch degradation.
- ATP + phosphoenolpyruvate carboxylase => ADP + CPLXDQC-5 (EC 2.7.11; RXNDQC-3)
   enzyme: phosphoenolpyruvate carboxylase kinase [Zea mays], encoded by ppck1 (GRMZM2G178074_P01)
- H+ + α-D-xylose 1-phosphate + UTP <=> UDP-α-D-xylose + pyrophosphate (EC 2.7.7.11; 2.7.7.11-RXN)
   enzyme: UTP:xylose-1-phosphate uridylyltransferase [Arabidopsis thaliana], encoded by AT5G52560; evidence: PMID 16757173, 19509290. Note: USP is a UDP-sugar pyrophosphorylase with a broad substrate specificity [PMID 16757173, 17341835]. Therefore it is likely to participate in several related nucleotide sugar salvage pathways. It may also contribute to the de novo biosynthesis of UDP-GlcA via the UDP-α-D-glucuronate biosynthesis (from myo-inositol) pathway. In one study, it was shown to have a preference for α-D-glucuronate 1-phosphate in the forward direction and UDP-α-D-glucuronate in the reverse direction in vitro. The enzyme also had a strict preference for UTP as a nucleotide donor and required Mn2+ or Mg2+ but did not function with Ca2+. There is some disagreement about whether the enzyme acts on β-L-arabinose 1-phosphate and α-D-xylose 1-phosphate at physiologically relevant levels [PMID 16757173, 17341835]. There was also no direct characterization of the ability of USP to act on α-D-galacturonate 1-phosphate (GalA-1-P), however, if purified recombinant USP is added to a reaction mixture containing the products of GalAK, including GalA-1-P, then UDP-α-D-galacturonate is formed. Expression analysis indicates that USP transcripts are present in Arabidopsis seedlings, rosettes, and inflorescences and UDP-glucuronate pyrophosphorylase activity can also be detected in these organs and tissues although it cannot be conclusively attributed to USP.
   enzyme: UDP-D-xylose pyrophosphorylase [Pisum sativum], encoded by USP; evidence: PMID 15326166. Note: The Pisum sativum USP gene was shown to encode a UDP-sugar pyrophosphorylase (UTP:monosaccharide 1-phosphate uridylyltransferase). The enzyme appears to have a preference for galactose 1-phosphate and glucose 1-phosphate as substrates, but is also able to utilize several monosaccharides 1-phosphate including glucuronate 1-phosphate, arabinose 1-phosphate or xylose 1-phosphate. Comparatively, N-acetylglucosamine 1-phosphate is a poor substrate while mannose 1-phosphate and L-fucose 1-phosphate do not serve as substrates. The reaction is reversible and has an absolute requirement for divalent cations such as Mg2+ and Mn2+ for activity.
